N-acetylmuramate degradation in Halalkalibacterium halodurans (strain ATCC BAA-125 / DSM 18197 / FERM 7344 / JCM 9153 / C-125) (Bacillus halodurans)

Class: Amino-sugar metabolism

Member: N-acetylmuramic acid 6-phosphate etherase, gene murQ (BH3575), UniProt Q9K6Z9, EC 4.2.1.126
  N-acetyl-D-muramate 6-phosphate + H2O = N-acetyl-D-glucosamine 6-phosphate + (R)-lactate [RHEA:26410]
  Evidence for the pathway: by sequence model
